Biosynthesis of liposidomycin B, liposidomycin A, liposidomycin C, liposidomycin Z and 6 more in Streptomyces sp. SN-1061M

Organism: Streptomyces sp. SN-1061M (NCBI taxon 722721)
Biosynthetic class: other, nucleoside
Locus: GU219978.1. Evidence linking the locus to the compound: Heterologous expression
Annotation: completeness complete, quality questionable.

Liposidomycins are a mixture of derivatives with different chain length, saturation and branching of the fatty acyl moiety.

Compounds
- liposidomycin B: C43H68N5O21S-, 1022.4133 Da; SMILES O=S([O-])(O[C@H]([C@@H]([C@H](O1)CN)O)[C@@H]1O[C@@H]([C@@H]2N(C[C@@H]([C@H](N(C2=O)C)C(O)=O)OC(C[C@@H](OC(C[C@@H](CC(O)=O)C)=O)CCCCCCCCCC(C)C)=O)C)[C@@H](O[C@H]3N(C(N4)=O)C=CC4=O)[C@H]([C@H]3O)O)=O; bioactivity: antibacterial, inhibitor; database ids pubchem:90658650
- liposidomycin A: C45H68N5O21S-, 1046.4133 Da; SMILES O=S([O-])(O[C@H]([C@@H]([C@H](O1)CN)O)[C@@H]1O[C@@H]([C@@H]2N(C[C@@H]([C@H](N(C2=O)C)C(O)=O)OC(C[C@@H](OC(C[C@@H](CC(O)=O)C)=O)CCCC/C=C\C/C=C\CCCCC)=O)C)[C@@H](O[C@H]3N(C(N4)=O)C=CC4=O)[C@H]([C@H]3O)O)=O; bioactivity: antibacterial, inhibitor; database ids npatlas:NPA017888
- liposidomycin C: C43H68N5O21S-, 1022.4133 Da; SMILES O=S([O-])(O[C@H]([C@@H]([C@H](O1)CN)O)[C@@H]1O[C@@H]([C@@H]2N(C[C@@H]([C@H](N(C2=O)C)C(O)=O)OC(C[C@@H](OC(C[C@@H](CC(O)=O)C)=O)CCCCCCCCCCCC)=O)C)[C@@H](O[C@H]3N(C(N4)=O)C=CC4=O)[C@H]([C@H]3O)O)=O; bioactivity: antibacterial, inhibitor
- liposidomycin Z: C43H66N5O21S-, 1020.3976 Da; SMILES O=S([O-])(O[C@H]([C@@H]([C@H](O1)CN)O)[C@@H]1O[C@@H]([C@@H]2N(C[C@@H]([C@H](N(C2=O)C)C(O)=O)OC(C[C@@H](OC(C[C@@H](CC(O)=O)C)=O)CC/C=C\CCCCCCCC)=O)C)[C@@H](O[C@H]3N(C(N4)=O)C=CC4=O)[C@H]([C@H]3O)O)=O; bioactivity: antibacterial, inhibitor
- liposidomycin H: C43H66N5O21S-, 1020.3976 Da; SMILES O=S([O-])(O[C@H]([C@@H]([C@H](O1)CN)O)[C@@H]1O[C@@H]([C@@H]2N(C[C@@H]([C@H](N(C2=O)C)C(O)=O)OC(C[C@@H](OC(C[C@@H](CC(O)=O)C)=O)CC/C=C\CCCCCCCC)=O)C)[C@@H](O[C@H]3N(C(N4)=O)C=CC4=O)[C@H]([C@H]3O)O)=O; bioactivity: antibacterial, inhibitor
- liposidomycin G: C45H70N5O21S-, 1048.4289 Da; SMILES O=S([O-])(O[C@H]([C@@H]([C@H](O1)CN)O)[C@@H]1O[C@@H]([C@@H]2N(C[C@@H]([C@H](N(C2=O)C)C(O)=O)OC(C[C@@H](OC(C[C@@H](CC(O)=O)C)=O)CCCC/C=C\CCCCCCCC)=O)C)[C@@H](O[C@H]3N(C(N4)=O)C=CC4=O)[C@H]([C@H]3O)O)=O; bioactivity: antibacterial, inhibitor
- liposidomycin L: C45H72N5O21S-, 1050.4446 Da; SMILES O=S([O-])(O[C@H]([C@@H]([C@H](O1)CN)O)[C@@H]1O[C@@H]([C@@H]2N(C[C@@H]([C@H](N(C2=O)C)C(O)=O)OC(C[C@@H](OC(C[C@@H](CC(O)=O)C)=O)CCCCCCCCCCCC(C)C)=O)C)[C@@H](O[C@H]3N(C(N4)=O)C=CC4=O)[C@H]([C@H]3O)O)=O; bioactivity: antibacterial, inhibitor
- liposidomycin M: C45H72N5O21S-, 1050.4446 Da; SMILES O=S([O-])(O[C@H]([C@@H]([C@H](O1)CN)O)[C@@H]1O[C@@H]([C@@H]2N(C[C@@H]([C@H](N(C2=O)C)C(O)=O)OC(C[C@@H](OC(C[C@@H](CC(O)=O)C)=O)CCCCCCCCCCCCCC)=O)C)[C@@H](O[C@H]3N(C(N4)=O)C=CC4=O)[C@H]([C@H]3O)O)=O; bioactivity: antibacterial, inhibitor
- liposidomycin K: C46H68N5O21S-, 1058.4133 Da; SMILES O=S([O-])(O[C@H]([C@@H]([C@H](O1)CN)O)[C@@H]1O[C@@H]([C@@H]2N(C[C@@H]([C@H](N(C2=O)C)C(O)=O)OC(C[C@@H](OC(C[C@@H](CC(O)=O)C)=O)CC/C=C\C/C=C\C/C=C\CCCCC)=O)C)[C@@H](O[C@H]3N(C(N4)=O)C=CC4=O)[C@H]([C@H]3O)O)=O; bioactivity: antibacterial, inhibitor
- liposidomycin N: C47H74N5O21S-, 1076.4602 Da; SMILES O=S([O-])(O[C@H]([C@@H]([C@H](O1)CN)O)[C@@H]1O[C@@H]([C@@H]2N(C[C@@H]([C@H](N(C2=O)C)C(O)=O)OC(C[C@@H](OC(C[C@@H](CC(O)=O)C)=O)CCCCCC/C=C\CCCCCCCC)=O)C)[C@@H](O[C@H]3N(C(N4)=O)C=CC4=O)[C@H]([C@H]3O)O)=O; bioactivity: antibacterial, inhibitor

Genes, in cluster order
- lpmA (ADC96649.1): HMG-CoA syntahse. role: precursor biosynthesis; domains Chal_sti_synt_N
- lpmB (ADC96650.1): sulfotransferase. role: tailoring
- lpmC (ADC96651.1): hypothetical protein
- lpmD (ADC96652.1): type III PKS. role: precursor biosynthesis; domains Chal_sti_synt_N, Chal_sti_synt_C
- lpmE (ADC96653.1): PAPS 3'-phosphatase. role: precursor biosynthesis
- lpmF (ADC96654.1): sulfotransferase. role: precursor biosynthesis
- lpmG (ADC96655.1): AraC-like regulator. role: regulation
- lpmH (ADC96656.1): beta-hydroxylase. role: scaffold biosynthesis
- lpmI (ADC96657.1): SAM-dependent methyltransferase. role: tailoring
- lpmJ (ADC96658.1): kinase
- lpmK (ADC96659.1): amino-carboxypropyl transferase. role: scaffold biosynthesis
- lpmL (ADC96660.1): transaldolase. role: scaffold biosynthesis
- lpmM (ADC96661.1): Fe(II)-dependent UMP dioxygenase. role: scaffold biosynthesis; domain order TauD
- lpmN (ADC96662.1): nucleotidyltransferase. role: scaffold biosynthesis; domains LipM
- lpmO (ADC96663.1): glycosyltransferase. role: scaffold biosynthesis
- lpmP (ADC96664.1): aminotransferase. role: scaffold biosynthesis; domain order Aminotran_3
- lpmQ (ADC96665.1): pyrimidine phosphorylase. role: scaffold biosynthesis
- lpmR (ADC96666.1): acyl-CoA synthase. predicted role: biosynthetic, additional; domain order AMP-binding
- lpmS (ADC96667.1): acyltransferase. role: scaffold biosynthesis
- lpmT (ADC96668.1): ABC transporter. role: transport
- lpmU (ADC96669.1): acyltransferase. role: scaffold biosynthesis
- lpmV (ADC96670.1): hypothetical protein. predicted role: biosynthetic; domains LipU
- lpmW (ADC96671.1): acyl-CoA dehydrogenase. role: scaffold biosynthesis; domain order PKS_ER
- lpmX (ADC96672.1): SAM-dependent methyltransferase. role: tailoring
- lpmY (ADC96673.1): kinase

References: PMID 20039253, PMID 8807054